Lycopene biosynthesis in Streptomyces griseus

Class: Carotenoid biosynthesis

Member: Phytoene dehydrogenase, gene crtI, UniProt P54981, EC 1.3.99.-
  Cofactors: FAD
  Function: This enzyme converts phytoene into zeta-carotene via the intermediary of phytofluene by the symmetrical introduction of two double bonds at the C-11 and C-11' positions of phytoene.
